Type: synthetic organic

Targets:
1. 5-HT4 receptor [HTR4] (antagonist; pKi 10.1-10.3; human; PMID 11218067)
2. 5-HT7 receptor [HTR7] (antagonist; pKi 5.3-5.5; human; PMID 11414657)

Ligand: SB 207710